CRISPRi efficiently represses pck transcription, increasing l-glutamate production
Corynebacterium glutamicum Metabolic Engineering with CRISPR Interference (CRISPRi). Sara Cleto, et al. ACS Synth Biol. 2016 May 20;5(5):375-385. PMC4877668, F2

CRISPRi efficiently represses pck transcription, increasing l-glutamate production. (a) Central metabolic pathway. The notation in red represents the reduced transcription of pck due to CRISPRi-mediated repression (b) Gene and sequences targeted by dCas9. (c) Amino acid titers (g/L) of the control and test strains (N = 9 per strain) were determined upon glucose depletion. The error bars represent the standard deviation of samples. “NS” represents nonsignificant (p > 0.05), **p ≤ 0.01 and ***p ≤ 0.001.
